Reaction: H(+) + sulfoacetyl-CoA + NADPH = sulfoacetaldehyde + NADP(+) + CoA
Mass and charge balanced.
Compounds:
- H(+) (MNXM1; mnx:PROTON), H, charge 1, SMILES [H+]
- sulfoacetyl-CoA (MNXM4833; chebi:61994), C23H33N7O20P3S2, charge -5, SMILES CC(C)(COP(=O)([O-])OP(=O)([O-])OC[C@H]1O[C@@H](N2C=NC3=C2N=CN=C3N)[C@H](O)[C@@H]1OP(=O)([O-])[O-])[C@@H](O)C(=O)NCCC(=O)NCCSC(=O)CS(=O)(=O)[O-]
- NADPH (MNXM738702; chebi:57783), C21H26N7O17P3, charge -4, SMILES NC(=O)C1=CN([C@@H]2O[C@H](COP(=O)([O-])OP(=O)([O-])OC[C@H]3O[C@@H](N4C=NC5=C4N=CN=C5N)[C@H](OP(=O)([O-])[O-])[C@@H]3O)[C@@H](O)[C@H]2O)C=CC1
- sulfoacetaldehyde (MNXM434; chebi:58246), C2H3O4S, charge -1, SMILES O=CCS(=O)(=O)[O-]
- NADP(+) (MNXM5; chebi:58349), C21H25N7O17P3, charge -3, SMILES NC(=O)C1=CC=C[N+]([C@@H]2O[C@H](COP(=O)([O-])OP(=O)([O-])OC[C@H]3O[C@@H](N4C=NC5=C4N=CN=C5N)[C@H](OP(=O)([O-])[O-])[C@@H]3O)[C@@H](O)[C@H]2O)=C1
- CoA (MNXM727276; chebi:57287), C21H32N7O16P3S, charge -4, SMILES CC(C)(COP(=O)([O-])OP(=O)([O-])OC[C@H]1O[C@@H](N2C=NC3=C2N=CN=C3N)[C@H](O)[C@@H]1OP(=O)([O-])[O-])[C@@H](O)C(=O)NCCC(=O)NCCS

The same reaction in each source database:
- KEGG: Sulfoacetaldehyde + CoA + NADP+ <=> Sulfoacetyl-CoA + NADPH + H+
- MetaCyc: sulfoacetaldehyde + coenzyme A + NADP+ <=> sulfoacetyl-CoA + NADPH + H+
- Rhea: sulfoacetaldehyde + NADP(+) + CoA = sulfoacetyl-CoA + NADPH + H(+)
- ModelSEED: NADP + CoA + Sulfoacetaldehyde = NADPH + H+ + Sulfoacetyl-CoA

Names: 2-sulfoacetaldehyde:NADP+ oxidoreductase (CoA-acetylating); R09557; SauS; sulfoacetaldehyde dehydrogenase (acylating)
EC numbers: 1.2.1.81 (sulfoacetaldehyde dehydrogenase (acylating))
Source identifiers: KEGG R09557, MetaCyc RXN-11674, Rhea 29595, ModelSEED rxn16401
MetaNetX MNXR112976
